Reaction: Enzyme-NADP+ complex = IDH1 + NADP(+)
Not balanced or not checked.
Compounds:
- Enzyme-NADP+ complex (MNXM1100139; sabiorkM:30953)
- IDH1 (MNXM1100238; sabiorkM:31254)
- NADP(+) (MNXM5; chebi:58349), C21H25N7O17P3, charge -3, SMILES NC(=O)C1=CC=C[N+]([C@@H]2O[C@H](COP(=O)([O-])OP(=O)([O-])OC[C@H]3O[C@@H](N4C=NC5=C4N=CN=C5N)[C@H](OP(=O)([O-])[O-])[C@@H]3O)[C@@H](O)[C@H]2O)=C1

The same reaction in each source database:
- SABIO-RK: NADP+ + IDH1 = Enzyme-NADP+ complex

Names: isocitrate dehydrogenase (NADP(+))
EC numbers: 1.1.1.42 (isocitrate dehydrogenase (NADP(+)))
Source identifiers: SABIO-RK 15192
MetaNetX MNXR172960
